SynGO synapse annotation of Calr
GO-CAM causal activity model. Organism: Rattus norvegicus.
Rationale: Figure S1c: STED super-resolution microscopy of hippocampal primary neurons with antibody labeling of endogenous calreticulin (gene CALR, an ER marker), postsynaptic density marker Homer1 and actin (phalloidin, in confocal mode) showed calreticulin at the dendritic shaft and at postsynapses in close proximity to Homer1. Authors observed that "While the synaptopodin signal was clearly concentrated in the spine head, calreticulin, ERGIC53 and TGN38 appeared as sparse, but distinct, spots in both the dendritic shaft and spines.". Experimental description: M&M: "Cultures of dissociated rat hippocampal primary neurons were prepared from postnatal P0-P2 Wistar rats ..." antibody: calreticulin (Cell Signaling, cat. 12238S, 1:100 dilution) antibody validation is shown in Figure S11.
Gene products: Calr

Annotated activities:
1. activity of Calr [PMID 33239744]
   occurs in: endoplasmic reticulum (part of postsynapse (part of glutamatergic synapse (part of hippocampal formation))) [PMID 33239744]
2. activity of Calr [PMID 33239744]
   occurs in: endoplasmic reticulum (part of postsynapse) [PMID 33239744]